Caption: CsrA plays a major role in the regulation of the bipartite metabolism of L. pneumophila. Module 1 comprises the ED pathway, gluconeogenesis and the pentose phosphate pathway. Module 2 includes the TCA cycle. 13C enrichment values for E and PE phase from the three labelling experiments (blue: glucose; red: glycerol; green: serine) are shown for Man, His, Ala, Glu and DAP. Coloured arrows represent main carbon fluxes from the three different nutrients in L. pneumophila wt (left) compared with its csrA-strain (right). Thickness of arrows indicates relative carbon flow intensities from the three different substrates, respectively, into metabolic marker metabolites His (PRPP/PPP), Ala (pyruvate/TCA) and Glu (α-KG/TCA). Thereby, the thickness of an arrow is not comparable between the different substrates, but illustrates the main carbon fluxes and differences between the two strains (wild-type compared with csrA-strain). Serine is mainly used in the energy generating part of metabolism (module 2) in the wt and csrA mutant, though serine metabolism is reduced in the csrA mutant. Also the carbon flux from serine into the upper part of metabolism is lower in the csrA-strain. Metabolic flow of glucose is mainly restricted to module 1, though carbon flux also occurs into the energy generating part of metabolism in the wt. In the csrA mutant carbon flux from glucose into the PPP was not affected, while glucose metabolism in the TCA cycle was reduced. The csrA mutation drastically changed glycerol metabolism in L. pneumophila. In the wt, glycerol metabolism is very low and almost exclusively restricted to the upper part of metabolism (module 1). In the L. pneumophila csrA-strain, glycerol metabolism is dramatically upregulated. Carbon flow also occurs predominantly into module 1, but carbon flow from glycerol into the TCA cycle has also been detectable. Framed and highlighted in yellow plus or minus signs are representing enzymes, which are upregulated [+] or downregulated [−] dependent on CsrA levels. In the L. pneumophila wt strain enzymes of the second part of the glycolysis are induced by CsrA (lpp0151: pyruvate kinase, lpp0152: phosphoglycerate kinase, lpp0153: glyceraldehyde 3-phosphate dehydrogenase), whereas the glycerol kinase is negatively (lpp1369) affected. PRPP, phosphoribosyl pyrophosphate; α-KG, α-ketoglutarate; Glu-6-P, glucose-6-phosphate; Fru-6-P, fructose-6-phosphate; 6-PG, 6-phosphogluconate; KDPG, 2-keto-3-desoxy-phosphogluconate; GAP, glyceraldehyde-3-phosphate; DHAP, dihydroxyacetone phosphate; G3P, glycerol-3-phosphate; Pyr, pyruvate; PPP, pentose phosphate pathway; PHB, polyhydroxybutyrate; DAP, diaminopimelate; Man, mannose; ED pathway, Entner–Doudoroff pathway; TCA, tricarboxylic acid cycle.
Paper: Legionella pneumophila CsrA regulates a metabolic switch from amino acid to glycerolipid metabolism. Ina Häuslein, et al. Open Biol. 2017 Nov;7(11):170149. PMC5717341, F8
Pathway figure: CsrA plays a major role in the regulation of the bipartite metabolism of L
